Reaction: 3-H-3-M-GLUTARYL-COA-REDUCTASES (MNXM14555) + ATP (MNXM3) = 3-H-3-M-GLUTARYL-COA-REDUCTASES-P (MNXM14556) + ADP (MNXM40333)
Not balanced or not checked.
Compounds:
- 3-H-3-M-GLUTARYL-COA-REDUCTASES (MNXM14555; seedM:cpd22012)
- ATP (MNXM3; chebi:30616), C10H12N5O13P3, charge -4, SMILES NC1=NC=NC2=C1N=CN2[C@@H]1O[C@H](COP(=O)([O-])OP(=O)([O-])OP(=O)([O-])[O-])[C@@H](O)[C@H]1O
- 3-H-3-M-GLUTARYL-COA-REDUCTASES-P (MNXM14556; seedM:cpd22013)
- ADP (MNXM40333; chebi:456216), C10H12N5O10P2, charge -3, SMILES NC1=NC=NC2=C1N=CN2[C@@H]1O[C@H](COP(=O)([O-])OP(=O)([O-])[O-])[C@@H](O)[C@H]1O

The same reaction in each source database:
- ModelSEED: ATP + 3-H-3-M-GLUTARYL-COA-REDUCTASES = ADP + 3-H-3-M-GLUTARYL-COA-REDUCTASES-P

Names: HMG-CoA reductase kinase; 2.7.1.109-RXN.c; 3-hydroxy-3-methylglutaryl coenzyme A reductase kinase; 3-hydroxy-3-methylglutaryl-CoA reductase kinase; AMP-activated protein kinase; AMPK; ATP:[hydroxymethylglutaryl-CoA reductase (NADPH)] phosphotransferase; STK29; [hydroxymethylglutaryl-CoA reductase (NADPH)] kinase; [hydroxymethylglutaryl-CoA reductase (NADPH2)] kinase; beta-hydroxy-beta-methylglutaryl-CoA reductase kinase; hydroxymethylglutaryl coenzyme A reductase kinase; hydroxymethylglutaryl coenzyme A reductase kinase (phosphorylating); hydroxymethylglutaryl-CoA reductase kinase; reductase kinase
EC numbers: 2.7.11.31 ([hydroxymethylglutaryl-CoA reductase (NADPH)] kinase)
Source identifiers: ModelSEED rxn17661
MetaNetX MNXR196462
